DRF 2519
Mus musculus, Comparative Toxicogenomics Database, MeSH C495944

DRF 2519 results in decreased expression of mRNA:
- Retn (PMID 23563205)
